EC 2.1.1.213: tRNA (guanine(10)-N(2))-dimethyltransferase

Reaction catalysed:
- guanosine(10) in tRNA + 2 S-adenosyl-L-methionine = N(2)-dimethylguanosine(10) in tRNA + 2 S-adenosyl-L-homocysteine + 2 H(+)
Other names: N(2),N(2)-dimethylguanosine tRNA methyltransferase
Comments:
- Formerly EC 2.1.1.32.
Class: Transferases (EC 2.-.-.-) > Transferring one-carbon groups (EC 2.1.-.-) > Methyltransferases (EC 2.1.1.-)
Rhea reactions: guanosine(10) in tRNA + 2 S-adenosyl-L-methionine = N(2)-dimethylguanosine(10) in tRNA + 2 S-adenosyl-L-homocysteine + 2 H(+) (RHEA:43124)

Swiss-Prot proteins (5 in 5 organisms):
- Archaeoglobus fulgidus (strain ATCC 49558 / DSM 4304 / JCM 9628 / NBRC 100126 / VC-16): trmG10 (O29011)
- Methanocaldococcus jannaschii (strain ATCC 43067 / DSM 2661 / JAL-1 / JCM 10045 / NBRC 100440) (Methanococcus jannaschii): trmG10 (Q58120)
- Methanothermobacter thermautotrophicus (strain ATCC 29096 / DSM 1053 / JCM 10044 / NBRC 100330 / Delta H) (Methanobacterium thermoautotrophicum): trmG10 (O26820)
- Methanothermococcus thermolithotrophicus (Methanococcus thermolithotrophicus): trmG10 (P05409)
- Pyrococcus abyssi (strain GE5 / Orsay): trmG10 (Q9UY84)
